Kulyashov2020 - Genome-Scale Metabolic Model for Geobacillus icigianus (BioModels BIOMD0000001091): Riboflavin metabolism
Organism: Geobacillus icigianus
10 reactions and 12 genes.
The model assigns no subsystems; reactions are grouped by the KEGG pathway of their KEGG reaction, so a group may be only a fragment of its pathway.

reaction | equation | compartment | EC | gene rule | PMID
U79: D-ribulose 5-phosphate formate-lyase (L-3,4-dihydroxybutan-2-one 4-phosphate-forming) | D-Ribulose5-phosphate -> 3-4-dihydroxy-2-butanone4-phosphate + Formate + H+ | cytosol | 4.1.99.12 | KFX30913.1 and EP10_18260 | -
RIB5: 5-amino-6-(D-ribitylamino)uracil butanedionetransferase | 4--1-D-Ribitylamino-5-aminouracil + 3-4-dihydroxy-2-butanone4-phosphate <-> 6-7-Dimethyl-8--1-D-ribityllumazine + 2 H2O + H+ + Phosphate | cytosol | 2.5.1.78 | EP10_18255 and KFX30912.1 | -
R00066: 6,7-Dimethyl-8-(1-D-ribityl)lumazine:6,7-dimethyl-8-(1-D-ribityl)lumazine 2,3-butanediyltransferase | 2 6-7-Dimethyl-8--1-D-ribityllumazine + H+ -> 4--1-D-Ribitylamino-5-aminouracil + Riboflavin | cytosol | 2.5.1.9 | EP10_18265 | -
RBFK: ATP:riboflavin 5'-phosphotransferase | ATP + Riboflavin <-> ADP + FMN + H+ | cytosol | 2.7.1.26 | EP10_17200 | -
FMNRx: FMNH2:NAD+ oxidoreductase | FMN + 2 H+ + NADH -> FMNH2 + NAD | cytosol | 1.5.1.41, 1.5.1.-, 1.5.1.42, 1.5.1.29, 1.5.1.39 | EP10_09735 and KFX35746.1 and KFX33328.1 and EP10_02830 | -
FAD1: ATP:FMN adenylyltransferase | ATP + FMN -> FAD + PPi | cytosol | 2.7.7.2 | EP10_17200 | -
RIB1: GTP 7,8-8,9-dihydrolase (diphosphate-forming) | GTP + 3 H2O -> 2,5-Diamino-6-(5'-phosphoribosylamino)-4-pyrimidineone + Formate + 3 H+ + PPi | cytosol | 3.5.4.25 | EP10_18260 | -
RIB7_1: 2,5-Diamino-6-hydroxy-4-(5-phosphoribosylamino)-pyrimidine 2-aminohydrolase | 2,5-Diamino-6-(5'-phosphoribosylamino)-4-pyrimidineone + H2O + H+ -> 5-Amino-6--5-phosphoribosylaminouracil + NH3 | cytosol | 3.5.4.26 | KFX30915.1 and EP10_18270 | -
RIB7_2: 5-amino-6-(5-phosphoribitylamino)uracil:NADP+ 1'-oxidoreductase | 5-Amino-6--5-phosphoribitylaminouracil + NADP <-> 5-Amino-6--5-phosphoribosylaminouracil + H+ + NADPH | cytosol | 1.1.1.193 | (KFX30915.1 and EP10_18270) or (KFX30915.1 and EP10_18270) | -
U78: R07280 | 5-Amino-6--5-phosphoribitylaminouracil + H2O -> 4--1-D-Ribitylamino-5-aminouracil + Phosphate | cytosol | 3.1.3.-, 3.1.3.104 | - | -